EC 2.5.1.104, N1-aminopropylagmatine synthase (SABIO-RK enzyme)
Other names: S-adenosyl 3-(methylthio)propylamine:agmatine 3-aminopropyltransferase; agmatine/cadaverine aminopropyl transferase; triamine/agmatine aminopropyltransferase; agmatine aminopropyltransferase
Class: Transferases > Transferring alkyl or aryl groups, other than methyl groups > Transferring alkyl or aryl groups, other than methyl groups

Reactions measured:
- Agmatine + S-Adenosylmethioninamine <-> 5'-Deoxy-5'-(methylthio)adenosine + N(1)-(3-Aminopropyl)agmatine
- Cadaverine + S-Adenosylmethioninamine <-> 5'-Deoxy-5'-(methylthio)adenosine + Aminopropylcadaverine